dihydrosorgoleone (cpd22619) in ModelSEED biochemistry

formula C22H32O3, charge 0, mass 360.0; SMILES C=CC/C=C\C/C=C\CCCCCCCc1cc(OC)cc(O)c1O; InChIKey WYDMSRWLWYJAPH-AFJQJTPPSA-N

MetaCyc CPD-10258

Formed in:
- 5-pentadecatrienyl resorcinol-3-methyl ether => dihydrosorgoleone (rxn25707, EC 1.-.-.-)
- O2 + 5-pentadecatrienyl resorcinol-3-methyl ether + Donor-H2 <=> H2O + Acceptor + dihydrosorgoleone (rxn43061)
Consumed in:
- dihydrosorgoleone + Methylated-methyl-acceptors <=> H+ + 4,6-dimethoxy-2-[(8'Z,11'Z)-8',11',14'-pentadecatriene]resorcinol + Demethylated-methyl-acceptors (rxn21747, EC 2.1.1.-)
- dihydrosorgoleone => 2 H+ + 2-hydroxy-5-methoxy-3-[(Z,Z)-8',11',14'-pentadecatriene]-p-benzoquinone (rxn25708)
- O2 + dihydrosorgoleone => H2O + H+ + 2-hydroxy-5-methoxy-3-[(Z,Z)-8',11',14'-pentadecatriene]-p-benzoquinone (rxn41680)